ATP diphosphatase
Rhea reaction RHEA:29395 (part 1 of 2)

Enzyme classification: EC 3.6.1.8, ATP diphosphatase; EC 3.6.1.9, nucleotide diphosphatase
Equation: UTP + H2O = UMP + diphosphate + H(+)
Left side:
- UTP [UTP(4−)]: CHEBI:46398; formula C9H11N2O15P3, charge -4; SMILES O=c1ccn([C@@H]2O[C@H](COP(=O)([O-])OP(=O)([O-])OP(=O)([O-])[O-])[C@@H](O)[C@H]2O)c(=O)[nH]1
- H2O [water]: CHEBI:15377; formula H2O, charge 0; SMILES O
Right side:
- UMP [uridine 5'-monophosphate(2−)]: CHEBI:57865; formula C9H11N2O9P, charge -2; SMILES O=c1ccn([C@@H]2O[C@H](COP(=O)([O-])[O-])[C@@H](O)[C@H]2O)c(=O)[nH]1
- diphosphate [diphosphate(3−)]: CHEBI:33019; formula HO7P2, charge -3; SMILES O=P([O-])([O-])OP(=O)([O-])O
- H(+) [hydron]: CHEBI:15378; formula H, charge 1; SMILES [H+]
Reaction SMILES (left to right): O=C1C=CN([C@@H]2O[C@H](COP(=O)([O-])OP(=O)([O-])OP(=O)([O-])[O-])[C@@H](O)[C@H]2O)C(=O)N1.[H]O[H]>>O=C1C=CN([C@@H]2O[C@H](COP(=O)([O-])[O-])[C@@H](O)[C@H]2O)C(=O)N1.O=P([O-])([O-])OP(=O)([O-])O.[H+]
Status: approved, chemically balanced.
Gene Ontology function: GO:0036221 UTP diphosphatase activity
Cross-references: EcoCyc RXN-14139; MetaCyc RXN-14139; KEGG R00662
Specific form of: a ribonucleoside 5'-triphosphate + H2O = a ribonucleoside 5'-phosphate + diphosphate + H(+) (RHEA:23996)

Enzymes curated in Swiss-Prot (284 proteins, 279 organisms):
- Bacillus subtilis (strain 168): maf, dTTP/UTP pyrophosphatase (Q02169; experimental; PMID:24210219)
- Escherichia coli (strain K12): yhdE, dTTP/UTP pyrophosphatase (P25536; experimental; PMID:24210219, PMID:25658941, PMID:28811554); ygjP, UTP pyrophosphatase (P42597; experimental; PMID:27941785)
- Homo sapiens (Human): ENPP3, Ectonucleotide pyrophosphatase/phosphodiesterase family member 3 (O14638; physiological direction left-to-right; experimental; PMID:29717535); ASMTL, Probable bifunctional dTTP/UTP pyrophosphatase/methyltransferase protein (O95671; experimental; PMID:24210219); ENPP1, Ectonucleotide pyrophosphatase/phosphodiesterase family member 1 (P22413; physiological direction left-to-right; experimental; PMID:28011303)
- Mus musculus (Mouse): Enpp1, Ectonucleotide pyrophosphatase/phosphodiesterase family member 1 (P06802; physiological direction left-to-right; experimental; PMID:23027977); Enpp3, Ectonucleotide pyrophosphatase/phosphodiesterase family member 3 (Q6DYE8; physiological direction left-to-right; by similarity)
- Saccharomyces cerevisiae (strain ATCC 204508 / S288c) (Baker's yeast): YOR111W, dTTP/UTP pyrophosphatase (Q99210; experimental; PMID:24210219)
- Acetivibrio thermocellus (strain ATCC 27405 / DSM 1237 / JCM 9322 / NBRC 103400 / NCIMB 10682 / NRRL B-4536 / VPI 7372) (Clostridium thermocellum): Cthe_0087, dTTP/UTP pyrophosphatase (A3DBJ9; by sequence model)
- Acholeplasma laidlawii (strain PG-8A): ACL_1383, dTTP/UTP pyrophosphatase (A9NE14; by sequence model)
- Acinetobacter baylyi (strain ATCC 33305 / BD413 / ADP1): ACIAD0829, dTTP/UTP pyrophosphatase (Q6FDX8; by sequence model)
- Agathobacter rectalis (strain ATCC 33656 / DSM 3377 / JCM 17463 / KCTC 5835 / VPI 0990) (Eubacterium rectale): EUBREC_3290, dTTP/UTP pyrophosphatase (C4ZDP0; by sequence model)
- Agrobacterium fabrum (strain C58 / ATCC 33970) (Agrobacterium tumefaciens (strain C58)): maf1, dTTP/UTP pyrophosphatase (Q8UHX5; by sequence model)
- Akkermansia muciniphila (strain ATCC BAA-835 / DSM 22959 / JCM 33894 / BCRC 81048 / CCUG 64013 / CIP 107961 / Muc): Amuc_0586, dTTP/UTP pyrophosphatase (B2UPE6; by sequence model)
- Albidiferax ferrireducens (strain ATCC BAA-621 / DSM 15236 / T118) (Rhodoferax ferrireducens): Rfer_2081, dTTP/UTP pyrophosphatase (Q21WP7; by sequence model)
- Alcanivorax borkumensis (strain ATCC 700651 / DSM 11573 / NCIMB 13689 / SK2): ABO_0533, dTTP/UTP pyrophosphatase (Q0VS67; by sequence model)
- Aliivibrio fischeri (strain ATCC 700601 / ES114) (Vibrio fischeri): VF_0375, dTTP/UTP pyrophosphatase (Q5E7X6; by sequence model)
- Alkalilimnicola ehrlichii (strain ATCC BAA-1101 / DSM 17681 / MLHE-1): Mlg_0408, dTTP/UTP pyrophosphatase (Q0ABM5; by sequence model)
- Alkaliphilus metalliredigens (strain QYMF): Amet_2288, dTTP/UTP pyrophosphatase (A6TQH7; by sequence model)
- Alkaliphilus oremlandii (strain OhILAs) (Clostridium oremlandii (strain OhILAs)): Clos_1767, dTTP/UTP pyrophosphatase (A8MHM5; by sequence model)
- Anaeromyxobacter dehalogenans (strain 2CP-C): Adeh_2502, dTTP/UTP pyrophosphatase (Q2IKU4; by sequence model)
- Anaeromyxobacter dehalogenans (strain ATCC BAA-258 / DSM 21875 / 2CP-1): A2cp1_1450, dTTP/UTP pyrophosphatase (B8JH92; by sequence model)
- Anaeromyxobacter sp. (strain Fw109-5): Anae109_1366, dTTP/UTP pyrophosphatase (A7HA27; by sequence model)
- Anaeromyxobacter sp. (strain K): AnaeK_1353, dTTP/UTP pyrophosphatase (B4UJ23; by sequence model)
- Aquifex aeolicus (strain VF5): aq_1718, dTTP/UTP pyrophosphatase (O67613; by sequence model)
- Aromatoleum aromaticum (strain DSM 19018 / LMG 30748 / EbN1) (Azoarcus sp. (strain EbN1)): AZOSEA22460, dTTP/UTP pyrophosphatase (Q5P2U3; by sequence model)
- Bacillus anthracis: maf, dTTP/UTP pyrophosphatase (Q81LD6; by sequence model)
- Bacillus anthracis (strain A0248): maf, dTTP/UTP pyrophosphatase (C3P9E0; by sequence model)
- Bacillus anthracis (strain CDC 684 / NRRL 3495): maf, dTTP/UTP pyrophosphatase (C3L6Y6; by sequence model)
- Bacillus cereus (strain 03BB102): maf, dTTP/UTP pyrophosphatase (C1ETQ1; by sequence model)
- Bacillus cereus (strain AH187): maf, dTTP/UTP pyrophosphatase (B7HQL2; by sequence model)
- Bacillus cereus (strain AH820): maf, dTTP/UTP pyrophosphatase (B7JQ48; by sequence model)
- Bacillus cereus (strain ATCC 10987 / NRS 248): maf, dTTP/UTP pyrophosphatase (Q72ZX1; by sequence model)
- Bacillus cereus (strain ATCC 14579 / DSM 31 / CCUG 7414 / JCM 2152 / NBRC 15305 / NCIMB 9373 / NCTC 2599 / NRRL B-3711): maf, dTTP/UTP pyrophosphatase (Q817R9; by sequence model)
- Bacillus cereus (strain B4264): maf, dTTP/UTP pyrophosphatase (B7HE87; by sequence model)
- Bacillus cereus (strain G9842): maf, dTTP/UTP pyrophosphatase (B7IIW6; by sequence model)
- Bacillus cereus (strain Q1): maf, dTTP/UTP pyrophosphatase (B9IZ30; by sequence model)
- Bacillus cereus (strain ZK / E33L): maf, dTTP/UTP pyrophosphatase (Q633Y9; by sequence model)
- Bacillus cytotoxicus (strain DSM 22905 / CIP 110041 / 391-98 / NVH 391-98): maf, dTTP/UTP pyrophosphatase (A7GTD6; by sequence model)
- Bacillus licheniformis (strain ATCC 14580 / DSM 13 / JCM 2505 / CCUG 7422 / NBRC 12200 / NCIMB 9375 / NCTC 10341 / NRRL NRS-1264 / Gibson 46): maf, dTTP/UTP pyrophosphatase (Q65GL2; by sequence model)
- Bacillus mycoides (strain KBAB4) (Bacillus weihenstephanensis): maf, dTTP/UTP pyrophosphatase (A9VIS9; by sequence model)
- Bacillus pumilus (strain SAFR-032): maf, dTTP/UTP pyrophosphatase (A8FFU1; by sequence model)
- Bacillus thuringiensis subsp. konkukian (strain 97-27): maf, dTTP/UTP pyrophosphatase (Q6HD71; by sequence model)
- Bacillus velezensis (strain DSM 23117 / BGSC 10A6 / LMG 26770 / FZB42) (Bacillus amyloliquefaciens subsp. plantarum): maf, dTTP/UTP pyrophosphatase (A7Z794; by sequence model)
- Bacteroides fragilis (strain ATCC 25285 / DSM 2151 / CCUG 4856 / JCM 11019 / LMG 10263 / NCTC 9343 / Onslow / VPI 2553 / EN-2): BF3120, dTTP/UTP pyrophosphatase (Q5LAQ8; by sequence model)
- Bacteroides fragilis (strain YCH46): BF3281, dTTP/UTP pyrophosphatase (Q64R56; by sequence model)
- Bacteroides thetaiotaomicron (strain ATCC 29148 / DSM 2079 / JCM 5827 / CCUG 10774 / NCTC 10582 / VPI-5482 / E50): BT_1676, dTTP/UTP pyrophosphatase (Q8A749; by sequence model)
- Bartonella henselae (strain ATCC 49882 / DSM 28221 / CCUG 30454 / Houston 1) (Rochalimaea henselae): BH14130, dTTP/UTP pyrophosphatase (Q6G253; by sequence model)
- Bartonella quintana (strain Toulouse) (Rochalimaea quintana): BQ11190, dTTP/UTP pyrophosphatase (Q6G132; by sequence model)
- Bdellovibrio bacteriovorus (strain ATCC 15356 / DSM 50701 / NCIMB 9529 / HD100): Bd0469, dTTP/UTP pyrophosphatase (Q6MQJ7; by sequence model)
- Bordetella avium (strain 197N): BAV2213, dTTP/UTP pyrophosphatase (Q2KYV3; by sequence model)
- Bordetella bronchiseptica (strain ATCC BAA-588 / NCTC 13252 / RB50) (Alcaligenes bronchisepticus): BB1865, dTTP/UTP pyrophosphatase (Q7WL84; by sequence model)
- Bordetella parapertussis (strain 12822 / ATCC BAA-587 / NCTC 13253): BPP2416, dTTP/UTP pyrophosphatase (Q7W7U4; by sequence model)
- Bordetella pertussis (strain Tohama I / ATCC BAA-589 / NCTC 13251): BP2314, dTTP/UTP pyrophosphatase (Q7VWE3; by sequence model)
- Bos taurus (Bovine): ENPP3, Ectonucleotide pyrophosphatase/phosphodiesterase family member 3 (P15396; physiological direction left-to-right; by similarity)
- Bradyrhizobium diazoefficiens (strain JCM 10833 / BCRC 13528 / IAM 13628 / NBRC 14792 / USDA 110): blr1259, dTTP/UTP pyrophosphatase (Q89V00; by sequence model)
- Bradyrhizobium sp. (strain BTAi1 / ATCC BAA-1182): BBta_0900, dTTP/UTP pyrophosphatase (A5EAG4; by sequence model)
- Brucella abortus (strain 2308): BAB1_0281, dTTP/UTP pyrophosphatase (Q2YPC2; by sequence model)
- Brucella abortus biovar 1 (strain 9-941): BruAb1_0276, dTTP/UTP pyrophosphatase (Q57FA3; by sequence model)
- Brucella melitensis biotype 1 (strain ATCC 23456 / CCUG 17765 / NCTC 10094 / 16M): BMEI1672, dTTP/UTP pyrophosphatase (Q8YF55; by sequence model)
- Brucella suis biovar 1 (strain 1330): maf-1, dTTP/UTP pyrophosphatase (Q8G2R6; by sequence model)
- Burkholderia lata (strain ATCC 17760 / DSM 23089 / LMG 22485 / NCIMB 9086 / R18194 / 383): Bcep18194_A5627, dTTP/UTP pyrophosphatase (Q39E95; by sequence model)
- Burkholderia mallei (strain ATCC 23344): BMA1890, dTTP/UTP pyrophosphatase (Q62II4; by sequence model)
- Burkholderia orbicola (strain AU 1054): Bcen_1688, dTTP/UTP pyrophosphatase (Q1BUW3; by sequence model)
- Burkholderia pseudomallei (strain 1710b): BURPS1710b_1378, dTTP/UTP pyrophosphatase (Q3JUG5; by sequence model)
- Burkholderia pseudomallei (strain K96243): BPSL1159, dTTP/UTP pyrophosphatase (Q63VT5; by sequence model)
- Burkholderia thailandensis (strain ATCC 700388 / DSM 13276 / CCUG 48851 / CIP 106301 / E264): BTH_I1009, dTTP/UTP pyrophosphatase (Q2SZT6; by sequence model)
- Caldanaerobacter subterraneus subsp. tengcongensis (strain DSM 15242 / JCM 11007 / NBRC 100824 / MB4) (Thermoanaerobacter tengcongensis): maf, dTTP/UTP pyrophosphatase (Q8RBC6; by sequence model)
- Caldicellulosiruptor bescii (strain ATCC BAA-1888 / DSM 6725 / KCTC 15123 / Z-1320) (Anaerocellum thermophilum): Athe_1300, dTTP/UTP pyrophosphatase (B9MRU6; by sequence model)
- Caldicellulosiruptor saccharolyticus (strain ATCC 43494 / DSM 8903 / Tp8T 6331): Csac_1865, dTTP/UTP pyrophosphatase (A4XKL5; by sequence model)
- Carboxydothermus hydrogenoformans (strain ATCC BAA-161 / DSM 6008 / Z-2901): CHY_0340, dTTP/UTP pyrophosphatase (Q3AF81; by sequence model)
- Caulobacter vibrioides (strain ATCC 19089 / CIP 103742 / CB 15) (Caulobacter crescentus): CC_2342, dTTP/UTP pyrophosphatase (Q9A5V5; by sequence model)
- Cereibacter sphaeroides (strain ATCC 17023 / DSM 158 / JCM 6121 / CCUG 31486 / LMG 2827 / NBRC 12203 / NCIMB 8253 / ATH 2.4.1.) (Rhodobacter sphaeroides): RHOS4_22300, dTTP/UTP pyrophosphatase (Q3J086; by sequence model)
- Chelativorans sp. (strain BNC1): Meso_0186, dTTP/UTP pyrophosphatase (Q11LY4; by sequence model)
- Chlamydia abortus (strain DSM 27085 / S26/3) (Chlamydophila abortus): CAB310, dTTP/UTP pyrophosphatase (Q5L6G5; by sequence model)
- Chlamydia caviae (strain ATCC VR-813 / DSM 19441 / 03DC25 / GPIC) (Chlamydophila caviae): CCA_00314, dTTP/UTP pyrophosphatase (Q823U1; by sequence model)
- Chlamydia felis (strain Fe/C-56) (Chlamydophila felis): CF0689, dTTP/UTP pyrophosphatase (Q253S7; by sequence model)
- Chlamydia trachomatis serovar A (strain ATCC VR-571B / DSM 19440 / HAR-13): CTA_0378, dTTP/UTP pyrophosphatase (Q3KM09; by sequence model)
- Chlamydia trachomatis serovar D (strain ATCC VR-885 / DSM 19411 / UW-3/Cx): CT_349, dTTP/UTP pyrophosphatase (O84353; by sequence model)
- Chlamydia trachomatis serovar L2 (strain ATCC VR-902B / DSM 19102 / 434/Bu): CTL0603, dTTP/UTP pyrophosphatase (B0B7R8; by sequence model)
- Chlamydia trachomatis serovar L2b (strain UCH-1/proctitis): CTLon_0601, dTTP/UTP pyrophosphatase (B0BBY3; by sequence model)
- Chlorobaculum parvum (strain DSM 263 / NCIMB 8327) (Chlorobium vibrioforme subsp. thiosulfatophilum): Cpar_1237, dTTP/UTP pyrophosphatase (B3QNY9; by sequence model)
- Chlorobaculum tepidum (strain ATCC 49652 / DSM 12025 / NBRC 103806 / TLS) (Chlorobium tepidum): maf, dTTP/UTP pyrophosphatase (Q8KDS1; by sequence model)
- Chlorobium chlorochromatii (strain CaD3): Cag_1393, dTTP/UTP pyrophosphatase (Q3AQS4; by sequence model)
- Chlorobium luteolum (strain DSM 273 / BCRC 81028 / 2530) (Pelodictyon luteolum): Plut_1179, dTTP/UTP pyrophosphatase (Q3B3P0; by sequence model)
- Chlorobium phaeovibrioides (strain DSM 265 / 1930) (Prosthecochloris vibrioformis (strain DSM 265)): Cvib_0777, dTTP/UTP pyrophosphatase (A4SE83; by sequence model)
- Christiangramia forsetii (strain DSM 17595 / CGMCC 1.15422 / KT0803) (Gramella forsetii): GFO_1813, dTTP/UTP pyrophosphatase (A0M2D8; by sequence model)
- Chromobacterium violaceum (strain ATCC 12472 / DSM 30191 / JCM 1249 / CCUG 213 / NBRC 12614 / NCIMB 9131 / NCTC 9757 / MK): CV_0124, dTTP/UTP pyrophosphatase (Q7P1T8; by sequence model)
- Chromohalobacter israelensis (strain ATCC BAA-138 / DSM 3043 / CIP 106854 / NCIMB 13768 / 1H11) (Chromohalobacter salexigens): Csal_2237, dTTP/UTP pyrophosphatase (Q1QVC0; by sequence model)
- Citrifermentans bemidjiense (strain ATCC BAA-1014 / DSM 16622 / JCM 12645 / Bem) (Geobacter bemidjiensis): Gbem_2708, dTTP/UTP pyrophosphatase (B5EHR3; by sequence model)
- Clostridioides difficile (strain 630) (Peptoclostridium difficile): CD630_11430, dTTP/UTP pyrophosphatase (Q18B07; by sequence model)
- Clostridium acetobutylicum (strain ATCC 824 / DSM 792 / JCM 1419 / IAM 19013 / LMG 5710 / NBRC 13948 / NRRL B-527 / VKM B-1787 / 2291 / W): CA_C1240, dTTP/UTP pyrophosphatase (Q97JN3; by sequence model)
- Clostridium beijerinckii (strain ATCC 51743 / NCIMB 8052) (Clostridium acetobutylicum): Cbei_0489, dTTP/UTP pyrophosphatase (A6LQP7; by sequence model)
- Clostridium botulinum (strain 657 / Type Ba4): CLJ_B3262, dTTP/UTP pyrophosphatase (C3L3L1; by sequence model)
- Clostridium botulinum (strain ATCC 19397 / Type A): CLB_3029, dTTP/UTP pyrophosphatase (A7FXW4; by sequence model)
- Clostridium botulinum (strain Alaska E43 / Type E3): CLH_0546, dTTP/UTP pyrophosphatase (B2V089; by sequence model)
- Clostridium botulinum (strain Eklund 17B / Type B): CLL_A0561, dTTP/UTP pyrophosphatase (B2TK54; by sequence model)
- Clostridium botulinum (strain Hall / ATCC 3502 / NCTC 13319 / Type A): CBO3004, dTTP/UTP pyrophosphatase (A5I684; by sequence model)
- Clostridium botulinum (strain Kyoto / Type A2): CLM_3400, dTTP/UTP pyrophosphatase (C1FVY3; by sequence model)
- Clostridium botulinum (strain Langeland / NCTC 10281 / Type F): CLI_3058, dTTP/UTP pyrophosphatase (A7GHM0; by sequence model)
- Clostridium botulinum (strain Loch Maree / Type A3): CLK_2388, dTTP/UTP pyrophosphatase (B1KZT1; by sequence model)
- Clostridium botulinum (strain Okra / Type B1): CLD_1540, dTTP/UTP pyrophosphatase (B1IM03; by sequence model)
- Clostridium kluyveri (strain ATCC 8527 / DSM 555 / NBRC 12016 / NCIMB 10680 / K1): CKL_0864, dTTP/UTP pyrophosphatase (A5N6I4; by sequence model)
- Clostridium kluyveri (strain NBRC 12016): CKR_0777, dTTP/UTP pyrophosphatase (B9E003; by sequence model)
- Clostridium novyi (strain NT): NT01CX_1686, dTTP/UTP pyrophosphatase (A0PZG3; by sequence model)
- Clostridium perfringens (strain 13 / Type A): maf, dTTP/UTP pyrophosphatase (Q8XIH4; by sequence model)
- Clostridium perfringens (strain ATCC 13124 / DSM 756 / JCM 1290 / NCIMB 6125 / NCTC 8237 / Type A): CPF_2400, dTTP/UTP pyrophosphatase (Q0TNG7; by sequence model)
- Clostridium perfringens (strain SM101 / Type A): CPR_2112, dTTP/UTP pyrophosphatase (Q0SR36; by sequence model)
- Clostridium tetani (strain Massachusetts / E88): CTC_02076, dTTP/UTP pyrophosphatase (Q892M0; by sequence model)
- Colwellia psychrerythraea (strain 34H / ATCC BAA-681) (Vibrio psychroerythus): CPS_4557, dTTP/UTP pyrophosphatase (Q47VG7; by sequence model)
- Cupriavidus metallidurans (strain ATCC 43123 / DSM 2839 / NBRC 102507 / CH34) (Ralstonia metallidurans): Rmet_0779, dTTP/UTP pyrophosphatase (Q1LQB1; by sequence model)
- Cupriavidus pinatubonensis (strain JMP 134 / LMG 1197) (Cupriavidus necator (strain JMP 134)): Reut_A2528, dTTP/UTP pyrophosphatase (Q46Y94; by sequence model)
- Cytophaga hutchinsonii (strain ATCC 33406 / DSM 1761 / CIP 103989 / NBRC 15051 / NCIMB 9469 / D465): CHU_1308, dTTP/UTP pyrophosphatase (Q11VI6; by sequence model)
- Dechloromonas aromatica (strain RCB): Daro_0172, dTTP/UTP pyrophosphatase (Q47JQ0; by sequence model)
- Dehalococcoides mccartyi (strain ATCC BAA-2100 / JCM 16839 / KCTC 5957 / BAV1): DehaBAV1_0949, dTTP/UTP pyrophosphatase (A5FQJ4; by sequence model)
- Dehalococcoides mccartyi (strain ATCC BAA-2266 / KCTC 15142 / 195) (Dehalococcoides ethenogenes (strain 195)): DET1120, dTTP/UTP pyrophosphatase (Q3Z7G4; by sequence model)
- Dehalococcoides mccartyi (strain CBDB1): cbdbA1046, dTTP/UTP pyrophosphatase (Q3ZY38; by sequence model)
- Deinococcus geothermalis (strain DSM 11300 / CIP 105573 / AG-3a): Dgeo_1267, dTTP/UTP pyrophosphatase (Q1IYX1; by sequence model)
- Deinococcus radiodurans (strain ATCC 13939 / DSM 20539 / JCM 16871 / CCUG 27074 / LMG 4051 / NBRC 15346 / NCIMB 9279 / VKM B-1422 / R1): DR_1206, dTTP/UTP pyrophosphatase (Q9RV24; by sequence model)
- Desulfitobacterium hafniense (strain Y51): DSY3181, dTTP/UTP pyrophosphatase (Q24SM2; by sequence model)
- Desulforamulus reducens (strain ATCC BAA-1160 / DSM 100696 / MI-1) (Desulfotomaculum reducens): Dred_2550, dTTP/UTP pyrophosphatase (A4J7K7; by sequence model)
- Desulfotalea psychrophila (strain LSv54 / DSM 12343): DP1711, dTTP/UTP pyrophosphatase (Q6AMI5; by sequence model)
- Dictyoglomus thermophilum (strain ATCC 35947 / DSM 3960 / H-6-12): DICTH_1299, dTTP/UTP pyrophosphatase (B5YF11; by sequence model)
- Dictyoglomus turgidum (strain DSM 6724 / Z-1310): Dtur_1405, dTTP/UTP pyrophosphatase (B8E0U2; by sequence model)
- Elusimicrobium minutum (strain Pei191): Emin_0602, dTTP/UTP pyrophosphatase (B2KC30; by sequence model)
- Enterococcus faecalis (strain ATCC 700802 / V583): maf, dTTP/UTP pyrophosphatase (Q82ZA4; by sequence model)
- Escherichia coli (strain UTI89 / UPEC): yceF2, dTTP/UTP pyrophosphatase (Q1R692; by sequence model)
- Escherichia coli O157:H7: yhdE, dTTP/UTP pyrophosphatase (P58629; by sequence model)
- Escherichia coli O6:H1 (strain CFT073 / ATCC 700928 / UPEC): yhdE, dTTP/UTP pyrophosphatase (Q8FD47; by sequence model)
- Escherichia coli O6:K15:H31 (strain 536 / UPEC): yceF2, dTTP/UTP pyrophosphatase (Q0TCL8; by sequence model)
- Exiguobacterium artemiae (strain DSM 17290 / CCUG 55495 / CIP 109462 / JCM 13490 / 255-15) (Exiguobacterium sibiricum): Exig_2117, dTTP/UTP pyrophosphatase (B1YJT1; by sequence model)
- Flavobacterium johnsoniae (strain ATCC 17061 / DSM 2064 / JCM 8514 / BCRC 14874 / CCUG 350202 / NBRC 14942 / NCIMB 11054 / UW101) (Cytophaga johnsonae): Fjoh_2955, dTTP/UTP pyrophosphatase (A5FFP4; by sequence model)
- Flavobacterium psychrophilum (strain ATCC 49511 / DSM 21280 / CIP 103535 / JIP02/86): FP1422, dTTP/UTP pyrophosphatase (A6GZH5; by sequence model)
- Fusobacterium nucleatum subsp. nucleatum (strain ATCC 25586 / DSM 15643 / BCRC 10681 / CIP 101130 / JCM 8532 / KCTC 2640 / LMG 13131 / VPI 4355): FN0759, dTTP/UTP pyrophosphatase (Q8RFE6; by sequence model)
- Geobacillus kaustophilus (strain HTA426): maf, dTTP/UTP pyrophosphatase (Q5KWN2; by sequence model)
- Geobacillus sp. (strain WCH70): maf, dTTP/UTP pyrophosphatase (C5D5H8; by sequence model)
- Geobacter metallireducens (strain ATCC 53774 / DSM 7210 / GS-15): Gmet_0895, dTTP/UTP pyrophosphatase (Q39X87; by sequence model)
- Geobacter sp. (strain M21): GM21_1532, dTTP/UTP pyrophosphatase (C6E559; by sequence model)
- Geobacter sulfurreducens (strain ATCC 51573 / DSM 12127 / PCA): GSU2545, dTTP/UTP pyrophosphatase (Q74A46; by sequence model)
- Geotalea uraniireducens (strain Rf4) (Geobacter uraniireducens): Gura_3686, dTTP/UTP pyrophosphatase (A5G7S1; by sequence model)
